MNXR130832: papain

Reaction: QQ-3-nitrotyrosine-D + 2-Aminobenzoyl-QPFR = 2-Aminobenzoyl-QPFRQQ-3-nitrotyrosine-D + H2O
Not balanced or not checked.
Compounds:
- QQ-3-nitrotyrosine-D (MNXM163890; sabiorkM:27041)
- 2-Aminobenzoyl-QPFR (MNXM165827; sabiorkM:27044)
- 2-Aminobenzoyl-QPFRQQ-3-nitrotyrosine-D (MNXM165828; sabiorkM:27045)
- H2O (WATER; mnx:WATER), H2O, charge 0, SMILES [H]O[H]
EC numbers: 3.4.22; 3.4.22.2 (papain)

The same reaction in each source database:
- SABIO-RK 11831: H2O + 2-Aminobenzoyl-QPFRQQ-3-nitrotyrosine-D = QQ-3-nitrotyrosine-D + 2-Aminobenzoyl-QPFR
